Organism: Acinetobacter baumannii (strain ATCC 17978 / DSM 105126 / CIP 53.77 / LMG 1025 / NCDC KC755 / 5377)

Sub-pathway: CO(2) and NH(3) from urea (urease route)
Step 1 of 1: Urease subunit gamma, gene ureA (A1S_1012), UniProt A3M3F0, EC 3.5.1.5
  urea + 2 H2O + H(+) = hydrogencarbonate + 2 NH4(+) [RHEA:20557]
  Location: Cytoplasm
  Evidence for the pathway: by sequence model
Step 1 of 1: Urease subunit beta, gene ureB (A1S_1013), UniProt A3M3F1, EC 3.5.1.5
  urea + 2 H2O + H(+) = hydrogencarbonate + 2 NH4(+) [RHEA:20557]
  Location: Cytoplasm
  Evidence for the pathway: by sequence model

Pathway: urea degradation (nitrogen metabolism) in Acinetobacter baumannii (strain ATCC 17978 / DSM 105126 / CIP 53.77 / LMG 1025 / NCDC KC755 / 5377).
